LARP7: pathway-derived functional interactions
Reactome functional interaction network. Organism: Homo sapiens.

LARP7 is acted on by [expression control] BCL11A, JUND, TAF7.